Notum (MGI:MGI:1924833)
GO-CAM causal activity model. Organism: Mus musculus.

Annotated activities:
- Notum has lipase activity; input Wnt3a [PMID 30622831]
- Notum acts causally upstream of or within negative regulation of canonical Wnt signaling pathway [PMID 30622831]
- Notum acts causally upstream of or within regulation of bone mineralization [PMID 30622831]
- Notum acts causally upstream of or within bone development (occurs in compact bone) [PMID 30622831]
- Notum acts causally upstream of or within bone development [PMID 30622831]
Other statements:
- Notum has no recorded location [GO_REF:0000015]